Deciphering Macrophage Phenotypes upon Lipid Uptake and Atherosclerosis
Deciphering Macrophage Phenotypes upon Lipid Uptake and Atherosclerosis. Jihye Lee, et al. Immune Netw. 2020 Jun;20(3):e22. PMC7327152, F1

LOX-1, lectin-like oxidized LDL rceptor-1; SR, scavenger receptor.

Text mining of the figure suggests these Homo sapiens genes: IL1B, CD36, IFNG, MYD88, NLRP3, STAT1, ICAM1, CCL21, CCL2, CCR2, CCR5, VCAM1, ABCA1, ABCG1
Text mining of the figure suggests these Mus musculus genes: Cd36, Ifng, Myd88, Nlrp3, Stat1, Icam1, Ccl2, Ccr2, Ccr5, Scd2, Abca1, Abcg1
